LIG1 (Homo sapiens): relations recorded in Comparative Toxicogenomics Database
This database curates links between chemicals and genes. Its gene-to-gene pairs are inferred by rule, often only because both genes are linked to the same chemical, so the cited papers may not show a direct effect.

LIG1 has its expression controlled by INS [PMID 28628672]; TP53 [PMID 36634904].
LIG1 has its state changed by CASP3 [PMID 16906506].
LIG1 is affected by (+)-catechin [PMID 24763279]; 3-isobutyl-1-methyl-7H-xanthine [PMID 28628672]; Arsenic [PMID 25304211]; CGP 52608 [PMID 28238834]; Copper [PMID 20971185]; Enterolactone [PMID 19167446]; FR900359 [PMID 37730182]; N(6),N(6)-dimethyladenine [PMID 16700562]; N(alpha)-methyl-L-tryptophan [PMID 31054353]; N-methyl-4-phenylpyridinium [PMID 24810058]; N-methyl-N'-nitro-N-nitrosoguanidine [PMID 12634122]; Resveratrol [PMID 19167446]; acrolein [PMID 32699268]; acrylamide [PMID 32763439]; aflatoxin B1 [PMID 20106945, 27153756]; all-trans-retinoic acid [PMID 16249480, 33167477]; alpha-pinene [PMID 32699268]; arsenite(3-) [PMID 15996700]; aurintricarboxylic acid [PMID 15134906]; benzo[a]pyrene [PMID 22228805, 27901495, 30157460, 32234424]; biphenyl-4-amine [PMID 24857880]; bis(2-chloroethyl) sulfide [PMID 11428624, 16906506, 19845377]; bisphenol A [PMID 28628672, 29275510, 30816183, 30903817, 32145629, 32528016 and 2 more]; bromoacetate [PMID 19753638]; caffeine [PMID 35688186].
LIG1 is affected by calcitriol [PMID 21592394]; cannabidiol [PMID 36519830]; carbamazepine [PMID 25979313]; cisplatin [PMID 27392435, 27594783]; copper(II) oxide [PMID 32285662]; copper(II) sulfate [PMID 19549813]; coumarin [PMID 35688186]; coumestrol [PMID 19167446]; cyclosporin A [PMID 17942131, 20106945, 21632981, 25562108]; dexamethasone [PMID 28628672]; diazinon [PMID 22964155]; dicrotophos [PMID 28302478]; diuron [PMID 35967413]; doxorubicin [PMID 27181935, 29803840]; ethyl methanesulfonate [PMID 23649840]; hexadecanoic acid [PMID 28073184]; indometacin [PMID 28628672]; ivermectin [PMID 32959892]; methyl methanesulfonate [PMID 23649840]; mitomycin C [PMID 12760830]; ozone [PMID 32699268]; paclitaxel [PMID 15000894]; paracetamol [PMID 12540782, 22230336, 33387578]; perfluorononanoic acid [PMID 32588087]; phenethyl isothiocyanate [PMID 26678675].
LIG1 is affected by phenobarbital [PMID 19159669]; rotenone [PMID 33512557]; sodium arsenite [PMID 12760830, 20643705, 28595984, 29301061, 34032870]; sunitinib [PMID 31533062]; tebufenpyrad [PMID 33512557]; tert-butyl hydroperoxide [PMID 15336504, 29432895]; testosterone [PMID 21592394]; troglitazone [PMID 19140230]; valproic acid [PMID 29154799]; volatile organic compound [PMID 32699268]; wortmannin [PMID 16700562].
LIG1 is in a complex with RORA.